EC 4.2.3.11: sabinene-hydrate synthase (BRENDA)
Reaction: geranyl diphosphate + H2O = Sabinene hydrate + diphosphate
Class: Lyases > Carbon-oxygen lyases > Acting on phosphates
Synonyms: cyclase, sabinene hydrate, EC 4.6.1.9, sabinene hydrate cyclase, sabinene-hydrate synthase, TPS6, Tps7
KEGG pathways: Biosynthesis of secondary metabolites; Monoterpenoid biosynthesis

Protein in Origanum majorana: studied in [Hallahan 1989, Novak 2000, Jan 2018]; Moench [Hallahan 1988]
Reaction and mechanism in Origanum majorana: geranyl diphosphate + H2O = sabinene hydrate + diphosphate (both cis- and trans-isomers of sabinene hydrate are formed. (3R)-Linalyl diphosphate is an intermediate in the reaction, mechanism and stereochemistry) [Hallahan 1989]
Natural substrates and products in Origanum majorana: geranyl diphosphate + H2O -> cis-sabinene hydrate + diphosphate [Jan 2018]
Substrates and products in Origanum majorana: (3R)-linalyl diphosphate + H2O -> (1S,2S,4R)-(E)-sabinene hydrate + diphosphate [Hallahan 1989]; (3S)-linalyl diphosphate -> (1R,2R,4S)-(E)-sabinene hydrate + diphosphate [Hallahan 1989]; 2,3-methanogeranyl diphosphate + H2O -> ? (at 1.5% of the rate of conversion of geranyl diphosphate to sabinene hydrate, noncyclizable substrate analog of geranyl diphosphate) [Hallahan 1989]; 6,7-dihydrogeranyl diphosphate + H2O -> 6,7-dihydromyrcene + ? (noncyclizable substrate analog of geranyl diphosphate) [Hallahan 1989]; geranyl diphosphate -> sabinene hydrate + diphosphate (product: the configuration at c1 of geranyl diphosphate is retained in the enzymatic conversion to (+)-cis and (+)-trans-sabinene hydrate) [Hallahan 1989]; geranyl diphosphate -> sabinene hydrate + diphosphate (product: both cis- and trans-isomers of sabinene hydrate are formed) [Hallahan 1989, Hallahan 1988]; linalyl diphosphate -> sabinene hydrate + diphosphate (3R- and 3S-configuration; product: cis- and trans-sabinene hydrate) [Hallahan 1989]; neryl diphosphate -> sabinene hydrate + diphosphate [Hallahan 1989]; neryl diphosphate -> sabinene hydrate + diphosphate (product: cis- and trans-sabinene hydrate) [Hallahan 1988]; geranyl diphosphate -> sabinene hydrate + diphosphate (product: no free intermediate detectable in the conversion of geranyl diphosphate to sabinene hydrate) [Novak 2000]; geranyl diphosphate -> sabinene hydrate + diphosphate (product: constant ratio of (+)cis-sabinene hydrate to (+)-trans-sabinene hydrate is 20:1) [Novak 2000]
Metals and ions in Origanum majorana: Mg2+ (absolute requirement for divalent cation in the reaction with 6,7-dihydrogeranyl diphosphate, preference for Mn2+ over Mg2+) [Hallahan 1989]; Mn2+ (absolute requirement for divalent cation in the reaction with 6,7-dihydrogeranyl diphosphate, preference for Mn2+ over Mg2+) [Hallahan 1989]; Mg2+ (Mg2+ or Mn2+ required, Km: 2.4 mM) [Hallahan 1988]; Mn2+ (Mn2+ or Mg2+ required, Km: 0.3 mM) [Hallahan 1988]
Activators (+) in Origanum majorana: diphosphate (0.1 mM: 30% stimulation) [Hallahan 1988]
Inhibitors (-) in Origanum majorana: (RS)-dimethyl-(4-methylcyclohex-3-en-1-yl)sulfonium iodide [Hallahan 1989]; (RS)-methyl-(4-methylpent-3-en-1-yl)vinyl sulfonium perchlorate [Hallahan 1989]; 6,7-dihydrogeranyl diphosphate (competitive) [Hallahan 1989]; diphosphate (0.5 mM: 80% inhibition) [Hallahan 1988]; EDTA [Hallahan 1988]; NaWO4 (10 mM, 45% inhibition) [Hallahan 1988]; NEM (IC50: 0.08 mM) [Hallahan 1988]; NH4VO3 (10 mM, 45% inhibition) [Hallahan 1988]; PCMB (IC50: 0.02 mM) [Hallahan 1988]
Ki in Origanum majorana: 0.0003 mM for (RS)-methyl-(4-methylpent-3-en-1-yl)vinyl sulfonium perchlorate (pH 7.0, 30°C) [Hallahan 1989]; 0.0028 mM for (RS)-dimethyl-(4-methylcyclohex-3-en-1-yl)sulfonium iodide (pH 7.0, 30°C) [Hallahan 1989]; 0.0042 mM for 6,7-dihydrogeranyl diphosphate (pH 7.0, 30°C) [Hallahan 1989]
IC50 in Origanum majorana: 0.02 mM for PCMB (IC50: 0.02 mM) [Hallahan 1988]; 0.08 mM for NEM (IC50: 0.08 mM) [Hallahan 1988]
KM in Origanum majorana: 0.001 mM for (3S)-linalyl diphosphate (pH 7.0, 30°C) [Hallahan 1989]; 0.0019 mM for geranyl diphosphate (pH 7.0, 30°C) [Hallahan 1989, Hallahan 1988]; 0.0027 mM for (3R)-linalyl diphosphate (pH 7.0, 30°C) [Hallahan 1989]; 0.0045 mM for 6,7-dihydrogeranyl diphosphate (pH 7.0, 30°C) [Hallahan 1989]; 0.0105 mM for neryl diphosphate (pH 7.0, 30°C) [Hallahan 1989, Hallahan 1988]
Localisation in Origanum majorana: soluble [Hallahan 1988]
Source tissue in Origanum majorana: leaf [Hallahan 1989, Hallahan 1988, Jan 2018]; flower [Jan 2018]; root [Jan 2018]; stem [Jan 2018]
Molecular weight in Origanum majorana: 56000 Da (gel filtration) [Hallahan 1988]
pH optimum in Origanum majorana: 7 [Hallahan 1988]
pH range in Origanum majorana: 6.3-8 (50% of maximal activity at pH 6.3 and 8.0) [Hallahan 1988]
Thermal stability in Origanum majorana: 45 °C (complete inactivation after 20 min) [Hallahan 1988]
Stability in Origanum majorana: proteolytic degradation by 0.01 mg/ml trypsin, folowed by addition of soybean trypsin inhibitor: all cyclase activities are destroyed within 10 min, t1/2 is 3 min [Hallahan 1988]
Purification in Origanum majorana: partial [Hallahan 1989]

Protein in Thymus vulgaris: TPS6 (L0HAM7), TPS7 (L0HB77) (TPS6 (L0HAM7): isoform Tps6; TPS7 (L0HB77): isoform Tps7) [Krause 2013]
Substrates and products in Thymus vulgaris: (3R)-linalyl diphosphate + H2O -> (1S,2S,4R)-(E)-sabinene hydrate + diphosphate (product: exclusive product of both isoforms Tps6 and Tps7) [Krause 2013]; (3S)-linalyl diphosphate + H2O -> (1R,2R,4S)-(E)-sabinene hydrate + diphosphate [Krause 2013]; (3S)-linalyl diphosphate + H2O -> (1S,2R,4S)-(Z)-sabinene hydrate + diphosphate (product: no formation of the stereoisomer (1R,2S,4R)-(Z)-sabinene hydrate) [Krause 2013]; geranyl diphosphate + H2O -> (1S,2R,4S)-(Z)-sabinene hydrate + diphosphate (product: the stereospecificity of the reaction is determined by the formation of the first intermediate, linalyl diphosphate. Products of isoform Tps6 are 60.4% (Z)-sabinene hydrate, 20.9% (E)-sabinene hydrate, 3.2% alpha-pinene, 2.6% myrcene plus traces of 12 more monoterpenes) [Krause 2013]; geranyl diphosphate + H2O -> (1S,2S,4R)-(E)-sabinene hydrate + diphosphate (product: the stereospecificity of the reaction is determined by the formation of the first intermediate, linalyl diphosphate. Products of isoform Tps7 are 77.8% (1S,2S,4R)-(E)-sabinene hydrate, 6.3% limonene, 1.43% (Z)-sabinene hydrate plus traces of other monoterpenes) [Krause 2013]; geranyl diphosphate + H2O -> (E)-sabinene hydrate + diphosphate (product: the stereospecificity of the reaction is determined by the formation of the first intermediate, linalyl diphosphate. Products of isoform Tps6 are 60.4% (Z)-sabinene hydrate, 20.9% (E)-sabinene hydrate, 3.2% alpha-pinene, 2.6% myrcene plus traces of 12 more monoterpenes) [Krause 2013]
Variants in Thymus vulgaris: I346N (mutation to the corresponding residue in isoform Tps6. Mutation alters the stereospecificity to that of TPS6. (1S,2S,4R)-(E)-sabinene hydrate is still the main product of this mutant, but I346N also produces the (4S)-enantiomers of (E)-sabinene hydrate and (Z)-sabinene hydrate) [Krause 2013]; N350I (mutation to the corresponding residue in isoform Tps7. Mutation alters the stereospecificity to that of TPS7, mutant produces only the (1S,2S,4R)-enantiomer of (E)-sabinene hydrate) [Krause 2013]
Cloning in Thymus vulgaris: expression in Escherichia coli [Krause 2013]
Names used in Thymus vulgaris: TPS6 [Krause 2013]; Tps7 [Krause 2013]

Protein in Origanum vulgare: studied in [Jan 2018]
Natural substrates and products in Origanum vulgare: geranyl diphosphate + H2O -> cis-sabinene hydrate + diphosphate [Jan 2018]
Source tissue in Origanum vulgare: flower [Jan 2018]; leaf [Jan 2018]; root [Jan 2018]; stem [Jan 2018]

Protein in Origanum majorana Moench: Moench [Hallahan 1988]
Substrates and products in Origanum majorana Moench: geranyl diphosphate -> sabinene hydrate + diphosphate (product: both cis- and trans-isomers of sabinene hydrate are formed) [Hallahan 1988]; neryl diphosphate -> sabinene hydrate + diphosphate (product: cis- and trans-sabinene hydrate) [Hallahan 1988]

Protein in Origanum microphyllum: Bentham Vogel [Novak 2000]
Substrates and products in Origanum microphyllum: geranyl diphosphate -> sabinene hydrate + diphosphate (product: the ratio of (+)cis-sabinene hydrate to (+)-trans-sabinene hydrate is not constant) [Novak 2000]

Protein in Melaleuca alternifolia: studied in [Keszei 2010]
Names used in Melaleuca alternifolia: sabinene-hydrate synthase [Keszei 2010]

References:
[Hallahan 1989] Hallahan, T.W.; Croteau, R. Monoterpene biosynthesis: mechanism and stereochemistry of the enzymatic cyclization of geranyl pyrophosphate to (+)-cis- and (+)-trans-sabinene hydrate (1989), Arch. Biochem. Biophys., 269, 313-326.
[Hallahan 1988] Hallahan, T.W.; Croteau, R. Monoterpene biosynthesis: demonstration of a geranyl pyrophosphate:sabinene hydrate cyclase in soluble enzyme preparations from sweet marjoram (Majorana hortensis) (1988), Arch. Biochem. Biophys., 264, 618-631.
[Novak 2000] Novak, J.; Bitsch, C.; Langbehn, J.; Pank, F.; Skoula, M.; Gotsiou, Y.; Franz, C.M. Ratios of cis- and trans-sabinene sydrate in Origanum majorana L. and Origanum microphyllum (Bentham) Vogel (2000), Biochem. Syst. Ecol., 28, 697-704.
[Keszei 2010] Keszei, A.; Hassan, Y.; Foley, W.J. A Biochemical Interpretation of Terpene Chemotypes in Melaleuca alternifolia (2010), J. Chem. Ecol., 36, 652-661.
[Krause 2013] Krause, S.; K๖llner, T.; Asbach, J.; Degenhardt, J. Stereochemical mechanism of two sabinene hydrate synthases forming antipodal monoterpenes in thyme (Thymus vulgaris) (2013), Arch. Biochem. Biophys., 529, 112-121.
[Jan 2018] Jan, S.; Mir, J.; Shafi, W.; Faktoo, S.; Singh, D.; Wijaya, L.; Alyemeni, M.; Ahmad, P. Divergence in tissue-specific expression patterns of genes associated with the terpeniod biosynthesis in two oregano species Origanum vulgare L., and Origanum majorana (2018), Indust. Crops Prod., 123, 546-555 .